Ortholog: heterogeneous nuclear ribonucleoprotein A0
KEGG ortholog K12894
Symbol: HNRNPA0

## Functional classification
* KEGG Orthology (KO) > Brite Hierarchies > Protein families: genetic information processing > Spliceosome
* Spliceosome > Other splicing related proteins > Spliceosome associated proteins (SAPs) > hnRNP proteins

## Genes in model organisms
* Homo sapiens (human): HNRNPA0
* Mus musculus (house mouse): Hnrnpa0
* Rattus norvegicus (rat): Hnrnpa0
* Danio rerio (zebrafish): hnrnpa0l, hnrnpa0a, hnrnpa0b

## References
* Rousseau S et al. Inhibition of SAPK2a/p38 prevents hnRNP A0 phosphorylation by MAPKAP-K2 and its interaction with cytokine mRNAs. EMBO J 21:6505-14 (2002) doi:10.1093/emboj/cdf639
